Reaction: tetramycolyl-hexaarabinoside--tdm1--tdm4--tre---Mtb = tetra-mycolyl-hexa-arabinose-compounds--all
Not balanced or not checked.
Compounds:
- tetramycolyl-hexaarabinoside--tdm1--tdm4--tre---Mtb (MNXM13018; seedM:cpd16994)
- tetra-mycolyl-hexa-arabinose-compounds--all (MNXM5941; seedM:cpd16976)

The same reaction in each source database:
- ModelSEED: tetramycolyl-hexaarabinoside--tdm1--tdm4--tre---Mtb = tetra-mycolyl-hexa-arabinose-compounds--all

Names: tetra-mycolyl-hexaarabinose-synthesis-conglomeration; TMHASFLUX3

Source identifiers: ModelSEED rxn13545
MetaNetX MNXR137586
